SynGO synapse annotation of Igf1r
GO-CAM causal activity model. Organism: Mus musculus.
Rationale: [Figure 4. Syt10 Is Essential for STFP-Induced LTP of G-M Synapses] Figure 5. "IGF1 Induces Rapid Postsynaptic Potentiation of G-M Synapses Requiring IGF1-R Signaling" - "The IGF1-induced potentiation of G-M IPSCs was blocked by the IGF1 receptor (IGF1-R) antagonist NVP-AEW541 (Figures 5D-5F), indicating that the synaptic potentiation was specifically caused by IGF1.". Experimental description: "Adult mice (age between 3 to 5 months old) with or without prior viral injections were used "

Annotated activities:
1. activity of Igf1r [patch-clamp recording, pharmacological assay: PMID 28683263]
   part of: postsynaptic modulation of chemical synaptic transmission (occurs in glutamatergic synapse (part of olfactory bulb)) [PMID 28683263]

Gene products: Igf1r